NCF4: pathway-derived functional interactions
Reactome functional interaction network. Organism: Homo sapiens.

NCF4 is acted on by [catalysis, same complex, shared input] PIN1.
NCF4 is acted on by [catalysis] MAPK1, MAPK11, MAPK14, MAPK3, PRKCA, PRKCB, PRKCD, PRKCZ.
NCF4 is functionally linked, without direction, to [same complex, same reaction, shared input] RAC2, S100A8, S100A9.
NCF4 is functionally linked, without direction, to [same complex, same reaction] CYBA, CYBB, NCF1, NCF2.
NCF4 is functionally linked, without direction, to [same complex, shared input] RAC1, RAC3.